# (Gal)2 (Glc)1 (GlcNAc)1 (LFuc)1 (S)1
KEGG glycan G12273

[Properties]
* Mass: 933.8
* Composition: (Gal)2 (Glc)1 (GlcNAc)1 (LFuc)1 (S)1

[Classification]
* Glycan epitopes [br08111.html]

[Cross-references]
* CCSD
* :
* 38310
* 40415
* 43524
* 45555
* GlyTouCan:
* G75868QZ
* JCGGDB:
* JCGG-STR015284
